Pathway: malonyl-CoA biosynthesis
Organism: Vibrio atlanticus (strain LGP32) (Vibrio splendidus (strain Mel32))

Class: Lipid metabolism

Sub-pathway: malonyl-CoA from acetyl-CoA
Step 1 of 1: Acetyl-coenzyme A carboxylase carboxyl transferase subunit alpha, gene accA (VS_2336), UniProt B7VIQ2, EC 2.1.3.15
  N(6)-carboxybiotinyl-L-lysyl-[protein] + acetyl-CoA = N(6)-biotinyl-L-lysyl-[protein] + malonyl-CoA [RHEA:54728]
  Location: Cytoplasm
  Function: Component of the acetyl coenzyme A carboxylase (ACC) complex. First, biotin carboxylase catalyzes the carboxylation of biotin on its carrier protein (BCCP) and then the CO(2) group is transferred by the carboxyltransferase to acetyl-CoA to form malonyl-CoA.
  Evidence for the pathway: by sequence model
